Organism: Drosophila melanogaster

Ligands in cell-cell communication lists:
1. DIP-eta: listed by FlyPhoneDB2; other; high rank; annotation
2. DIP-iota: listed by FlyPhoneDB2; other; high rank; annotation

Receptor: dpr1